sars1 (ZFIN:ZDB-GENE-040831-1)
Organism: Danio rerio
Type: Gene Ontology causal activity model

Annotated activities:
- sars1 acts causally upstream of or within negative regulation of angiogenesis [mutant phenotype: PMID 24940000]
- sars1 acts causally upstream of or within cerebellum vasculature development [mutant phenotype: PMID 30120215]
- sars1 acts causally upstream of or within angiogenesis [mutant phenotype: PMID 27913726]
- sars1 acts causally upstream of or within branching involved in blood vessel morphogenesis [mutant phenotype: PMID 19423847]
- sars1 acts causally upstream of or within vasculature development [mutant phenotype: PMID 24940000]
- sars1 acts causally upstream of or within regulation of vasculature development [genetic interaction: PMID 24940000]
Other statements:
- sars1 (located in nucleus) [mutant phenotype: PMID 22353712]